Data on one enzyme class from the literature (BRENDA)
Reaction: S-adenosyl-L-methionine + demethylluteothin = S-adenosyl-L-homocysteine + luteothin

Mueller, M.; He, J.; Hertweck, C. Dissection of the late steps in aureothin biosynthesis (2006), ChemBioChem, 7, 37-39 .
Organisms: Streptomyces thioluteus
Natural substrates and products: S-adenosyl-L-methionine + demethylluteothin -> S-adenosyl-L-homocysteine + luteothin
Function: physiological function (in aureothin biosynthesis, methyltransferase AurI transfers the SAM methyl onto the alpha-hydroxyl group of the pyrone ring of demethylluteothin i.e. nordeoxyaureothin, to yield luteothin, i.e. deoxyaureothin)

He, J.; Mueller, M.; Hertweck, C. Formation of the aureothin tetrahydrofuran ring by a bifunctional cytochrome p450 monooxygenase (2004), J. Am. Chem. Soc., 126, 16742-16753 .
Organisms: Streptomyces thioluteus
Substrates and products: S-adenosyl-L-methionine + nor-deoxyaureothin -> S-adenosyl-L-homocysteine + deoxyaureothin
Function: physiological function (inactivation of AurI leads to accumulation of nor-deoxyaureothin)

Enzyme: EC 2.1.1.353: demethylluteothin O-methyltransferase.
Class: Transferases > Transferring one-carbon groups > Methyltransferases
Synonyms: AurI, aurl, gamma-pyrone methyltransferase
MetaCyc pathways: aureothin biosynthesis; spectinabilin biosynthesis
Mueller 2006, Protein: aurI (Q70KH3)
Mueller 2006, Names used: AurI; gamma-pyrone methyltransferase
He 2004, Protein: aurI (Q70KH3)
He 2004, Names used: AurI